# mmu-miR-669l-5p

Organism: Mus musculus
Source: miRTarBase
Content: experimentally tested microRNA to target interactions; genes are those of the organism named

Weak evidence from HITS-CLIP, PMID 23142080 (3):
Trip12, Cd8b1, Xk

Weak evidence from HITS-CLIP, PMID 23597149 (4):
Proser3, Slc8a1, Trpc7, Zscan29

Weak evidence from HITS-CLIP, PMID 25083871 (4):
- Btaf1 (B-TFIID TATA-box binding protein associated factor 1)
- Ehhadh (enoyl-Coenzyme A, hydratase/3-hydroxyacyl Coenzyme A dehydrogenase)
- Lrtm1 (leucine-rich repeats and transmembrane domains 1)
- Slc31a2 (solute carrier family 31, member 2)
